Reaction: O2 + Syringic acid <-> 2 H2O + Oxidized donor (SABIO-RK)

Galerina sp. DSM 22662: laccase (EC 1.10.3.2), P86351. Source: Laccase catalysed oxidation of syringic acid: calorimetric determination of kinetic parameters (PMID 22418263).
  Syringic acid + O2 => Oxidized donor + H2O; cofactor Cu2+; rate law Michaelis-Menten; pH 5, 22 °C; Km(Syringic acid) 5e-05 ± 6e-06 M, concentration(Syringic acid) 0 to 0.00015 M, Vmax 0.000962 ± 2.8e-05 M s^-1
Rhodobacter capsulatus: laccase (EC 1.10.3.2), O68054. Source: The multicopper oxidase CutO confers copper tolerance to Rhodobacter capsulatus (PMID 16487321).
  Syringic acid + O2 => H2O + Oxidized donor; cofactor Cu2+; recombinant; pH 6.7, 25 °C; concentration(Syringic acid) 0.0001 to 0.002 M, Km(Syringic acid) 0.00059 ± 5e-05 M, concentration(unknown compound) 1e-06 M, concentration(Cu2+) 0.001 M
Trametes versicolor: laccase (EC 1.10.3.2). Source: Laccase catalysed oxidation of syringic acid: calorimetric determination of kinetic parameters (PMID 22418263).
  O2 + Syringic acid => H2O + Oxidized donor; cofactor Cu2+; rate law Michaelis-Menten; pH 5, 22 °C; Vmax 0.000841 ± 1.9e-05 M s^-1, Km(Syringic acid) 4.3e-05 ± 5e-06 M, concentration(Syringic acid) 0 to 0.00015 M